Melatonin biosynthesis and intracellular signal-transduction pathways activated by stimulation of melatonin specific receptors
Is Melatonin the Cornucopia of the 21st Century?. Nadia Ferlazzo, et al. Antioxidants (Basel). 2020 Nov;9(11):1088. PMC7694322, F1

Melatonin biosynthesis and intracellular signal-transduction pathways activated by stimulation of melatonin specific receptors. The picture shows: (figure top left) the intracerebral site of melatonin biosynthesis, that is the pineal gland, the melatonin biosynthetic pathway, and the influence of light and photoperiod change on melatonin biosynthesis; (figure bottom left) mitochondrial melatonin biosynthesis and local action: melatonin is synthesized within mitochondrial matrix, but it can also enter the mitochondria through a specific transporter; melatonin activates specific MT1 and MT2 receptors on mitochondrial outer membrane, also in an autocrine way, inhibits MPTP and ROS production, and stimulates ETC and UCP; (figure right) melatonin interaction with its specific MT1 and MT2 receptors and RZR/ROR orphan nuclear receptors, and activation of different metabolic pathways. AAAD, aromatic L-amino acid decarboxylase; AC, adenylate cyclase; AFMK, N1-acetyl-N2-formyl-S-methoxykynuramine (melatonin metabolite); ASMT, N-acetylserotonin O-methyltransferase; cAMP, cyclic adenosine monophosphate; cGMP, cyclic guanosine monophosphate; DAG, diacylglycerol; ETC, electron transfer chain; GC, guanylate cyclase; IP3, inositol triphosphate; MPTP, mitochondrial permeability transition pore; MT1-MT3, melatonin specific receptor 1, 2, 3; PLC, phospholipase C; QR-2, quinone reductase 2; ROS, reactive oxygen species; RZR/ROR, retinoid Z receptor/retinoid acid receptor-related orphan receptor; SNAT, serotonin N-acetyltransferase; TPH, tryptophan hydroxylase; UCP, uncoupling protein.

Possible Homo sapiens genes, matched automatically to the figure's text: ASMT, GC, MT3
